N-acetylmuramoyl-L-alanyl-D-isoglutaminyl-N-(beta-D-asparatyl)-L-lysyl-D-alanine-diphosphoundecaprenyl-N-acetylglucosamine (cpd23341) in ModelSEED biochemistry

formula C95H154N9O27P2, charge -3, mass 1917.0; SMILES CC(=O)N[C@H]1[C@H](O[C@H]2[C@H](O[C@H](C)C(=O)N[C@@H](C)C(=O)N[C@H](CCC(=O)N[C@@H](CCCCNC(=O)C[C@@H]([NH3+])C(=O)[O-])C(=O)N[C@H](C)C(=O)[O-])C(N)=O)[C@@H](NC(C)=O)[C@@H](OP(=O)([O-])OP(=O)([O-])OC/C=C(/C)CC/C=C(/C)CC/C=C(/C)CC/C=C(/C)CC/C=C(/C)CC/C=C(/C)CC/C=C(/C)CC/C=C(/C)CC/C=C(\C)CC/C=C(\C)CCC=C(C)C)O[C@@H]2CO)O[C@H](CO)[C@@H](O)[C@@H]1O; InChIKey LBVRUBUWHAWFSL-SIKABHFDSA-K

Synonyms: Und-PP-[beta-D-GlcNAc-(1->4)]-MurNAc-L-Ala-gamma-D-iGln-(6-N-beta-D-Asp)-L-Lys-D-Ala; [beta-GlcNAc-(1-4)-Mur2Ac(oyl-L-Ala-gamma-D-iGln-6-N-(beta-D-Asp)-L-Lys-D-Ala)]n; [beta-GlcNAc-(1-4)-MurNAc(oyl-L-Ala-gamma-D-iGln-6-N-(beta-D-Asp)-L-Lys-D-Ala)]n; beta-D-GlcNAc-(1->4)-MurNAc(oyl-L-Ala-gamma-D-iGln-(6-N-beta-D-Asp)-L-Lys-D-Ala)-PP-Und; ditrans,octacis-undecaprenyldiphospho-N-acetyl-(N-acetylglucosaminyl)muramoyl-L-alanyl-gamma-D-isoglutaminyl-N-(beta-D-asparatyl)-L-lysyl-D-alanine

MetaCyc CPD-12306

Formed in:
- H2O + N-acetylmuramoyl-L-alanyl-D-isoglutaminyl-N-(beta-D-asparaginyl)-L-lysyl-D-alanine-diphosphoundecaprenyl-N-acetylglucosamine => NH3 + N-acetylmuramoyl-L-alanyl-D-isoglutaminyl-N-(beta-D-asparatyl)-L-lysyl-D-alanine-diphosphoundecaprenyl-N-acetylglucosamine (rxn21654)
- ATP + D-Aspartate + GlcNAc-(1->4)-MurNAc(oyl-L-Ala-gamma-D-iGln-L-Lys-D-Ala)-diphosphoundecaprenol <=> ADP + Phosphate + H+ + N-acetylmuramoyl-L-alanyl-D-isoglutaminyl-N-(beta-D-asparatyl)-L-lysyl-D-alanine-diphosphoundecaprenyl-N-acetylglucosamine (rxn21655, EC 6.3.1.12)